CDC40: pathway-derived functional interactions
Reactome functional interaction network. Organism: Homo sapiens.

- CDC40 acts on [catalysis, same complex, shared input] ACIN1, AQR, BCAS2, BUD13, BUD31, C9ORF78, CACTIN, CASC3, CCDC12, CDC5L, CRNKL1, CTNNBL1, CWC15, CWC22, CWC25, CWC27, CWF19L2, DDX41, DHX16, DHX35, DHX38, DHX8, EIF4A3, FAM32A, FAM50A, GCFC2, GPATCH1, GPKOW, HSPA8, ISY1, LENG1, MAGOH, MAGOHB, MFAP1, NKAP, NSRP1, NXF1, NXF2, NXT1, PLRG1, PNN, PPIE, PPIG, PPIL1, PPIL2, PPIL3, PPIL4, PPWD1, PRCC, PRKRIP1, PRPF18, PRPF19, PRPF38A, RBM22, RBM8A, RBMX2, RNF113A, RNPS1, SAP18, SDE2, SLU7, SNIP1, SNW1, STEEP1, SYF2, TFIP11, UBL5, UPF3B, WBP4, WDR70, XAB2, YJU2, ZMAT2, ZNF830.
- CDC40 acts on and is acted on by [catalysis, same complex, shared input] DHX15, PQBP1, WBP11.
- CDC40 is acted on by [activation, shared input] AAAS, NDC1, NUP107, NUP133, NUP153, NUP155, NUP160, NUP188, NUP205, NUP210, NUP214, NUP35, NUP37, NUP42, NUP43, NUP50, NUP54, NUP58, NUP62, NUP85, NUP88, NUP93, NUP98, POM121, POM121C, RAE1, RANBP2, SEC13, SEH1L, TPR.
- CDC40 is acted on by [catalysis, same complex, shared input] CLP1, CPSF6, CPSF7, DDX5, DHX9, FUS, GTF2F1, GTF2F2, HNRNPA1, HNRNPA2B1, HNRNPA3, HNRNPC, HNRNPD, HNRNPF, HNRNPH1, HNRNPH2, HNRNPK, HNRNPL, HNRNPM, HNRNPR, HNRNPU, HTATSF1, NCBP1, NCBP2, NUDT21, PCBP1, PCBP2, PCF11, POLR2A, POLR2B, POLR2C, POLR2D, POLR2E, POLR2F, POLR2G, POLR2H, POLR2I, POLR2J, POLR2K, POLR2L, PRPF40A, PTBP1, RBM10, RBM25, RBM39, RBMX, SNRNP70, SNRPA, SNRPB, SNRPC, SNRPD1, SNRPD2, SNRPD3, SNRPE, SNRPF, SNRPG, SRRM2, SRRT, SRSF1, SRSF10, SRSF11, SRSF12, SRSF2, SRSF3, SRSF4, SRSF5, SRSF6, SRSF7, SRSF8, SRSF9, SUGP1, TRA2B, U2AF1, U2AF1L4, U2AF2, YBX1.
- CDC40 is acted on by [catalysis, shared input] LUC7L3, RBM7, SF1.
- CDC40 is functionally linked, without direction, to [same complex, shared input] ALYREF, CCAR1, CHERP, CHTOP, DDX23, DDX39A, DDX39B, DDX42, DDX46, DNAJC8, EFTUD2, IK, LSM2, LSM3, LSM4, LSM5, LSM6, LSM7, LSM8, MTREX, PHF5A, POLDIP3, PPIH, PPP1R8, PRP4K, PRPF3, PRPF31, PRPF4, PRPF6, PRPF8, PUF60, RBM17, RBM42, RBM5, SARNP, SART1, SF3A1, SF3A2, SF3A3, SF3B1, SF3B2, SF3B3, SF3B4, SF3B5, SF3B6, SMNDC1, SMU1, SNRNP200, SNRNP27, SNRNP40, SNRPA1, SNRPB2, SNRPN, SNU13, SRRM1, TCERG1, THOC1, THOC2, THOC3, THOC5, THOC6, THOC7, TXNL4A, U2SURP, USP39, ZC3H11A.
- CDC40 is functionally linked, without direction, to [same complex] CD2BP2, CPSF1, CPSF2, CPSF3, CPSF4, CSTF1, CSTF2, CSTF2T, CSTF3, ELAVL1, ELAVL2, FIP1L1, HNRNPA0, HNRNPUL1, PABPN1, PAPOLA, SYMPK, WDR33.